Pathway figure: Clinical Escherichia coli: From Biofilm Formation to New Antibiofilm Strategies
Paper: Clinical Escherichia coli: From Biofilm Formation to New Antibiofilm Strategies. Victoria Ballén, et al. Microorganisms. 2022 Jun;10(6):1103. PMC9229135, F2
Candidate Homo sapiens genes, from OCR of the figure and alias matching: FIGN, FLI1, IGL, HLA-DRB1

Caption: Proteins involved in flagellar synthesis in E. coli. Distribution of flagellar proteins (excluding chemotaxis proteins). Proteins transcribed by the master operon flhDC, class I genes, are shown in blue. Proteins involved in the basal body and flagellar hook, transcribed by class II genes, are shown in green. Proteins responsible for the flagellar filament and chemotactic signaling system, transcribed by class III genes, are shown in light brown. Figure adapted from the KEGG pathway database www.genome.jp/kegg/pathway/eco/eco02040.html (accessed on 25 November 2020).
